Rho GTPase-activating protein 6
KEGG ortholog K20631
Symbol: ARHGAP6

Genes in model organisms
- Homo sapiens (human): ARHGAP6
- Mus musculus (house mouse): Arhgap6
- Drosophila melanogaster (fruit fly): RhoGAP102A
- Caenorhabditis elegans (nematode): rga-6
- Rattus norvegicus (rat): Arhgap6
